MNXR95399: Acyl-(acyl carrier protein):phosphate acyltransferase (C16:1)

Reaction: Hexadecanoyl-phosphate (n-C16:1) + acyl carrier protein = Cis-hexadec-9-enoyl-[acyl-carrier protein] (n-C16:1) + phosphate
Not balanced or not checked.
Compounds:
- Hexadecanoyl-phosphate (n-C16:1) (MNXM147482; biggM:hdceap)
- acyl carrier protein (named as in the source reaction)
- Cis-hexadec-9-enoyl-[acyl-carrier protein] (n-C16:1) (MNXM89949; biggM:hdeACP), C27H49N2O8PS*, charge -1, SMILES [*]OP(=O)([O-])OCC(C)(C)C(O)C(=O)NCCC(=O)NCCSC(=O)CCCCCCCC=CCCCCCC
- phosphate (MNXM9; chebi:43474), HO4P, charge -2, SMILES [H]OP(=O)([O-])[O-]

The same reaction in each source database:
- BiGG ACPPAT161 (Acyl-(acyl carrier protein):phosphate acyltransferase (C16:1)): Acyl carrier protein + Hexadecanoyl-phosphate (n-C16:1) = H+ + Cis-hexadec-9-enoyl-[acyl-carrier protein] (n-C16:1) + Phosphate
